Pathway: adenosylcobalamin biosynthesis
Organism: Pseudomonas syringae pv. tomato (strain ATCC BAA-871 / DC3000)

Class: Cofactor biosynthesis

Member: Cobyric acid synthase, gene cobQ (PSPTO_1713), UniProt Q885W8
  Function: Catalyzes amidations at positions B, D, E, and G on adenosylcobyrinic A,C-diamide. NH(2) groups are provided by glutamine, and one molecule of ATP is hydrogenolyzed for each amidation.
  Evidence for the pathway: by sequence model

Sub-pathway: precorrin-2 from uroporphyrinogen III
Step 1 of 1: Siroheme synthase, gene cysG (PSPTO_3344), UniProt Q87ZT0, EC 2.1.1.107, 1.3.1.76, 4.99.1.4
  uroporphyrinogen III + 2 S-adenosyl-L-methionine = precorrin-2 + 2 S-adenosyl-L-homocysteine + H(+) [RHEA:32459]
  precorrin-2 + NAD(+) = sirohydrochlorin + NADH + 2 H(+) [RHEA:15613]
  siroheme + 2 H(+) = sirohydrochlorin + Fe(2+) [RHEA:24360]
  Function: Multifunctional enzyme that catalyzes the SAM-dependent methylations of uroporphyrinogen III at position C-2 and C-7 to form precorrin-2 via precorrin-1. Then it catalyzes the NAD-dependent ring dehydrogenation of precorrin-2 to yield sirohydrochlorin. Finally, it catalyzes the ferrochelation of sirohydrochlorin to yield siroheme.
  Evidence for the pathway: by sequence model

Sub-pathway: sirohydrochlorin from precorrin-2
Step 1 of 1: Siroheme synthase, gene cysG (PSPTO_3344), UniProt Q87ZT0, EC 2.1.1.107, 1.3.1.76, 4.99.1.4
  uroporphyrinogen III + 2 S-adenosyl-L-methionine = precorrin-2 + 2 S-adenosyl-L-homocysteine + H(+) [RHEA:32459]
  precorrin-2 + NAD(+) = sirohydrochlorin + NADH + 2 H(+) [RHEA:15613]
  siroheme + 2 H(+) = sirohydrochlorin + Fe(2+) [RHEA:24360]
  Function: Multifunctional enzyme that catalyzes the SAM-dependent methylations of uroporphyrinogen III at position C-2 and C-7 to form precorrin-2 via precorrin-1. Then it catalyzes the NAD-dependent ring dehydrogenation of precorrin-2 to yield sirohydrochlorin. Finally, it catalyzes the ferrochelation of sirohydrochlorin to yield siroheme.
  Evidence for the pathway: by sequence model

Sub-pathway: cob(II)yrinate a,c-diamide from sirohydrochlorin (anaerobic route)
Step 6 of 10: Cobalt-precorrin-5B C(1)-methyltransferase, gene cbiD (PSPTO_4879), UniProt Q87VQ6, EC 2.1.1.195
  Co-precorrin-5B + S-adenosyl-L-methionine = Co-precorrin-6A + S-adenosyl-L-homocysteine [RHEA:26285]
  Function: Catalyzes the methylation of C-1 in cobalt-precorrin-5B to form cobalt-precorrin-6A.
  Evidence for the pathway: by sequence model

Sub-pathway: adenosylcobalamin from cob(II)yrinate a,c-diamide
Step 7 of 7: Adenosylcobinamide-GDP ribazoletransferase, gene cobS (PSPTO_1717), UniProt Q885W4, EC 2.7.8.26
  alpha-ribazole + adenosylcob(III)inamide-GDP = adenosylcob(III)alamin + GMP + H(+) [RHEA:16049]
  alpha-ribazole 5'-phosphate + adenosylcob(III)inamide-GDP = adenosylcob(III)alamin 5'-phosphate + GMP + H(+) [RHEA:23560]
  Cofactors: Mg(2+)
  Location: Cell inner membrane; Multi-pass membrane protein
  Function: Joins adenosylcobinamide-GDP and alpha-ribazole to generate adenosylcobalamin (Ado-cobalamin). Also synthesizes adenosylcobalamin 5'-phosphate from adenosylcobinamide-GDP and alpha-ribazole 5'-phosphate.
  Evidence for the pathway: by sequence model
